Organism: Homo sapiens
Type: enzyme
EC: 2.3.2.27
General function: Involved in protein binding
Specific function: Binds to the ubiquitin moieties of preformed conjugates and catalyzes ubiquitin chain assembly in conjunction with E1, E2, and E3
Domains: U-box (PF04564), Ufd2P_core (PF10408)

Associated metabolites:
Adenosine monophosphate; Pyrophosphate; Adenosine triphosphate; Phosphate

Gene Ontology:
Component: macromolecular complex; ubiquitin ligase complex; protein complex
Function: small conjugating protein ligase activity; ubiquitin-ubiquitin ligase activity; binding; protein binding; ligase activity; ligase activity, forming carbon-nitrogen bonds; acid-amino acid ligase activity; ubiquitin-protein ligase activity; catalytic activity
Process: metabolic process; macromolecule catabolic process; ubiquitin-dependent protein catabolic process; modification-dependent protein catabolic process; modification-dependent macromolecule catabolic process; cellular macromolecule catabolic process; catabolic process; protein modification by small protein conjugation; protein modification by small protein conjugation or removal; protein ubiquitination; macromolecule metabolic process; protein modification process; macromolecule modification

References:
PMID 15489334, PMID 19608861, PMID 12665801, PMID 8590280

Protein: Ubiquitin conjugation factor E4 A (gene UBE4A, UniProt Q14139, HMDBP11575, locus 11q23.3)